Regulon: MetJ regulon
Organism: Salmonella typhimurium LT2
Source: RegPrecise 3
Regulator type: Transcription factor
Regulation mode: repressor
Size: 16 genes in 12 operons
Method: comparative genomics reconstruction; positions are relative to the first gene's start codon
Biological process: Methionine metabolism; Methionine biosynthesis
Effector: S-adenosylmethionine
Regulator family: MetJ
Regulator locus tag: STM4099
Regulog: MetJ - Enterobacteriales

Regulated operons:
- ybdH. Site: AGACGTTT-(0)-AGATGTCT at -59 (score 7.4). Genes: ybdH (STM0602): Uncharacterized oxidoreductase YbdH.
- metJ. Site: GGACATCT-(0)-AAACTTCT at -188 (score 5.9). Genes: metJ (STM4099): S-adenosylmethionine-responsive transcriptional repressor MetJ.
- ahpC-ahpF. Site: GGAAGTAT-(0)-AGATGTCC at -10 (score 6.2). Genes: ahpC (STM0608): Alkyl hydroperoxide reductase protein C (EC 1.6.4.-); ahpF (STM0609): Alkyl hydroperoxide reductase protein F (EC 1.6.4.-).
- metA. Site: GGATGTCT-(0)-AAACGTTT at -43 (score 6.9). Genes: metA (STM4182): Homoserine O-succinyltransferase (EC 2.3.1.46).
- metN-metI-metQ. Site: AGACGTCT-(0)-GGATGCCT at -99 (score 6.6). Genes: metN (STM0247): Methionine ABC transporter ATP-binding protein; metI (STM0246): Methionine ABC transporter permease protein; metQ (STM0245): Methionine ABC transporter substrate-binding protein.
- metR. Site: AGACGTCT-(0)-GGATGTTT at -87 (score 7.1). Genes: metR (STM3964): Homocysteine-responsive transcriptional regulator of methionine metabolism, LysR family.
- metB-metL. Site: AGATGTAT-(0)-TGACGTCT at -76 (score 6.9). Genes: metB (STM4100): Cystathionine gamma-synthase (EC 2.5.1.48); metL (STM4101): Aspartokinase (EC 2.7.2.4) / Homoserine dehydrogenase (EC 1.1.1.3).
- metF. Site: GGACGTCT-(0)-AAACGGAT at -65 (score 6.4). Genes: metF (STM4105): 5,10-methylenetetrahydrofolate reductase (EC 1.5.1.20).
- metE. Site: AAACATCC-(0)-AGACGTCT at -177 (score 6.6). Genes: metE (STM3965): 5-methyltetrahydropteroyltriglutamate--homocysteine methyltransferase (EC 2.1.1.14).
- metC. Site: AGACATCC-(0)-AGACGGTT at -34 (score 6.1). Genes: metC (STM3161): Cystathionine beta-lyase (EC 4.4.1.8).
- mtnE. Site: AGACATCT-(0)-AAACGTCT at -83 (score 7.1). Genes: mtnE (STM0603): Methionine aminotransferase.
- metK. Site: AGCCGTCC-(0)-AGATGTTA at -145 (score 5.1). Genes: metK (STM3090): S-adenosylmethionine synthetase (EC 2.5.1.6).
